Reaction: GDP-L-fucose:beta-D-galactosyl-R 2-fucosyltransferase
KEGG reaction R04081

Equation
GDP-L-fucose + beta-D-Galactosyl-R <=> GDP + alpha-L-Fucosyl-1,2-beta-D-galactoside

Compounds
* GDP (C00035, C10H15N5O11P2)
* GDP-L-fucose (C00325, C16H25N5O15P2)
* beta-D-Galactosyl-R (C02900, C6H11O6R)
* alpha-L-Fucosyl-1,2-beta-D-galactoside (C04648, C12H21O10R)

Substrate-product pairs
* GDP / GDP-L-fucose (RC00005)
* beta-D-Galactosyl-R / alpha-L-Fucosyl-1,2-beta-D-galactoside (RC00049)

Enzymes
* type 1 galactoside alpha-(1,2)-fucosyltransferase (EC 2.4.1.69)
